A compound

## Properties
- Formula: C8H14O
- Exact mass: 126.1045
- Mol weight: 126.20

## Reactions
- Sulcatol + NAD+ <=> this compound + NADH + H+ (R05678, EC 1.1.1.260)

## Classification
- Lipids > FA  Fatty acyls > FA12 Oxygenated hydrocarbons

Name of this compound: Sulcatone
KEGG compound C07287
Also called: Methylheptenone; 6-Methylhept-5-en-2-one; 6-Methyl-5-hepten-2-one

## Cross-references
- CAS: 110-93-0
- PubChem: 9496
- LIPIDMAPS: LMFA12000039
- KNApSAcK: C00011400 C00034775
- PDB-CCD: 0VT[PDBj]
- NIKKAJI: J58.156I
